Possible Homo sapiens genes, matched automatically to the figure's text: MT1B, MTTP, SLC11A1, DAPK3, ZGPAT, MAPK1, MAPK3, MAPK11, MAPK12, MAPK13, MAPK14, MAPK8, MAPK9, MAPK10

Caption: Mechanism of metal stress tolerance regulated by WRKY TFs in plants. When cadmium (Cd), aluminum (Al), copper (Cu), and arsenate (As) ions are transported into cells via membrane transporters, they induce the production of ROS, which further triggers the MAPK cascade signaling pathway, ultimately phosphorylating WRKY TFs and activating them. The WRKY TFs regulates various physiological processes through activating or repressing the expression of downstream genes by binding to their promoters, thereby conferring metal stress tolerance in plants. Abbreviations of membrane transporters are as follows: ZIP (zinc–regulated transporter), IRT (iron–regulated transporter), MP–ATPases (metal–pumping ATPases), PHT (phosphate transporter), HMA (heavy metal ATPase), MTP (metal tolerance protein), NRAMP (natural resistance associated macrophage protein)
Paper: WRKY Transcription Factors in Response to Metal Stress in Plants: A Review. Yuanzhi Huang, et al. Int J Mol Sci. 2024 Oct;25(20). PMC11506853, F2
Pathway figure: Metal stress tolerance regulated by WRKY TFs in plants
